MNXR204936: reaction in the MetaNetX namespace

Reaction: PMF (MNXM01) [side 1] + Glucuronide-conjugate of 3-methoxy-acetaminophen (MNXM744704) [side 1] = PMF (MNXM01) [side 2] + Glucuronide-conjugate of 3-methoxy-acetaminophen (MNXM744704) [side 2]
Mass and charge balanced. Transport between compartments.

The same reaction in each source database:
- VMH GLC3MEACPt2: h [extracellular] + glucuronide-conjugate of 3-methoxy-acetaminophen [extracellular] => h [cytosol] + glucuronide-conjugate of 3-methoxy-acetaminophen [cytosol]
- VMH GLC3MEACPt2pp: h [periplasm] + glucuronide-conjugate of 3-methoxy-acetaminophen [periplasm] => h [cytosol] + glucuronide-conjugate of 3-methoxy-acetaminophen [cytosol]
